Category: Actin filaments;Primary cilium
Organism: Homo sapiens
Source: HPA subcellular, main location

Members (2):
- TCTN1, WDR47